# CIAO1-CIAO2A-CIAO3 cytosolic iron-sulfur protein assembly complex
Type: complex
Organism: Homo sapiens
Identifier: SIGNOR-C631
Members: CIAO3, CIAO2A, CIAO1

Targets:
- CIAO1-CIAO2A-CIAO3 cytosolic iron-sulfur protein assembly complex (complex) up-regulates the quantity of iron-sulfur cluster (small molecule) by chemical modification. PMID 32222833